CEP290 (Homo sapiens): relations recorded in Comparative Toxicogenomics Database
Pathway Commons computed the links between genes from records about chemicals. Many just mean that two genes share a chemical or a treatment in the cited papers.

CEP290 has its expression controlled by INS [PMID 28628672].
CEP290 is affected by (-)-epigallocatechin 3-gallate [PMID 22079256]; 3-isobutyl-1-methyl-7H-xanthine [PMID 28628672]; 4,4'-sulfonyldiphenol [PMID 28628672]; Cuprizon [PMID 34122009]; PhIP [PMID 20816883]; Resveratrol [PMID 23557933]; Selenium [PMID 19244175]; Vitamin E [PMID 19244175]; acrylamide [PMID 32763439]; aflatoxin B1 [PMID 20106945]; all-trans-retinoic acid [PMID 33167477]; bisphenol A [PMID 28628672]; bortezomib [PMID 20977926]; cannabidiol [PMID 34122009]; cisplatin [PMID 27392435]; clorgyline [PMID 19691856]; cyclosporin A [PMID 20106945, 27989131]; dexamethasone [PMID 28628672]; dicrotophos [PMID 28302478]; ethyl methanesulfonate [PMID 23649840]; indometacin [PMID 28628672]; irinotecan [PMID 18927307]; methyl methanesulfonate [PMID 23649840]; perfluorononanoic acid [PMID 32588087]; perfluorooctane-1-sulfonic acid [PMID 27153767].
CEP290 is affected by pinosylvin [PMID 23333577]; potassium chromate [PMID 22079256]; temozolomide [PMID 31758290]; testosterone [PMID 33359661]; theophylline [PMID 18951874]; valproic acid [PMID 23179753, 27188386, 29154799].